# PSG6
Organism: Homo sapiens
Identifier: Q00889
Protein name: Pregnancy-specific beta-1-glycoprotein 6

Regulation collected from pathway and interaction resources:
1. AR (Androgen receptor) regulates transcription of PSG6 [HTRIdb; PMID 20610535]
2. CEBPA (CCAAT/enhancer-binding protein alpha) induces transcription of PSG6 [ExTRI, NTNU.Curated; PMID 7646815]
3. CEBPB (CCAAT/enhancer-binding protein beta) induces transcription of PSG6 [ExTRI, NTNU.Curated; PMID 7646815]
4. CEBPD (CCAAT/enhancer-binding protein delta) induces transcription of PSG6 [ExTRI, NTNU.Curated; PMID 7646815]
5. CEBPG (CCAAT/enhancer-binding protein gamma) induces transcription of PSG6 [ExTRI, NTNU.Curated; PMID 7646815]
6. RBPJ (Recombining binding protein suppressor of hairless) induces transcription of PSG6 [ExTRI, NTNU.Curated; PMID 11673260]

Intercellular roles and location: extracellular, ligand, secreted